bacteriochlorophyll d biosynthesis (MetaCyc pathway; reactions matched in BKMS-react)

1. S-adenosyl-L-methionine + 8-ethyl-12-methyl-3-vinylbacteriochlorophyllide d = S-adenosyl-L-homocysteine + 8,12-diethyl-3-vinylbacteriochlorophyllide d
   enzyme: bacteriochlorophyllide d C-121-methyltransferase (EC 2.1.1.331)
   note: natural substrates
   ids: MetaCyc RXN-17430; BRENDA BR51850
2. S-adenosyl-L-methionine + 8,12-diethyl-3-vinylbacteriochlorophyllide d = S-adenosyl-L-homocysteine + 12-ethyl-8-propyl-3-vinylbacteriochlorophyllide d
   enzyme: bacteriochlorophyllide d C-82-methyltransferase (EC 2.1.1.332)
   note: natural substrates
   ids: MetaCyc RXN-17431; BRENDA BR51851
3. S-adenosyl-L-methionine + 12-ethyl-8-propyl-3-vinylbacteriochlorophyllide d = S-adenosyl-L-homocysteine + 12-ethyl-8-isobutyl-3-vinylbacteriochlorophyllide d
   enzyme: bacteriochlorophyllide d C-82-methyltransferase (EC 2.1.1.332)
   note: natural substrates
   ids: MetaCyc RXN-17432; BRENDA BR51852
4. divinyl chlorophyllide a + NADPH + H+ = monovinyl chlorophyllide a + NADP+
   enzyme: 3,8-divinyl protochlorophyllide a 8-vinyl-reductase (NADPH) (EC 1.3.1.75) [Arabidopsis thaliana DVR]
   note: natural substrates
   ids: KEGG R06272; MetaCyc RXN-5286; BRENDA BS426337
5. 3,8-divinyl chlorophyllide a + reduced ferredoxin [iron-sulfur] cluster + H+ = chlorophyllide a + oxidized ferredoxin [iron-sulfur] cluster
   enzyme: 3,8-divinyl protochlorophyllide a 8-vinyl-reductase (NADPH) (EC 1.3.1.75) [Arabidopsis thaliana DVR]; 3,8-divinyl protochlorophyllide a 8-vinyl-reductase (ferredoxin) (EC 1.3.7.13); chlorophyllide a reductase (EC 1.3.7.15)
   note: natural substrates, generic, protein
   ids: MetaCyc RXN-17491; BRENDA BS442182
6. (31R)-8,12-diethylbacteriochlorophyllide d = 8,12-diethyl-3-vinylbacteriochlorophyllide d + H2O
   enzyme: 3-vinyl bacteriochlorophyllide d 31-hydratase (EC 4.2.1.169)
   note: natural substrates
   ids: MetaCyc RXN-17435
7. (31R)-8,12-diethylbacteriochlorophyllide d + (2E,6E)-farnesyl diphosphate + H+ = (31R)-8,12-diethylbacteriochlorophyll d + diphosphate
   enzyme:  (EC 2.5.1.bl)
   note: natural substrates
   ids: MetaCyc RXN-17438
8. (31R)-8-ethyl-12-methylbacteriochlorophyllide d = 8-ethyl-12-methyl-3-vinylbacteriochlorophyllide d + H2O
   enzyme: 3-vinyl bacteriochlorophyllide d 31-hydratase (EC 4.2.1.169)
   note: natural substrates
   ids: MetaCyc RXN-17436
9. (31R)-8-ethyl-12-methylbacteriochlorophyllide d + (2E,6E)-farnesyl diphosphate + H+ = (31R)-8-ethyl-12-methylbacteriochlorophyll d + diphosphate
   enzyme:  (EC 2.5.1.bl)
   note: natural substrates
   ids: MetaCyc RXN-17437
10. 12-ethyl-8-propylbacteriochlorophyllide d + (2E,6E)-farnesyl diphosphate + H+ = 12-ethyl-8-propylbacteriochlorophyll d + diphosphate
   enzyme:  (EC 2.5.1.bl)
   note: natural substrates
   ids: MetaCyc RXN-17439
11. 12-ethyl-8-isobutylbacteriochlorophyllide d + (2E,6E)-farnesyl diphosphate + H+ = 12-ethyl-8-isobutylbacteriochlorophyll d + diphosphate
   enzyme:  (EC 2.5.1.bl)
   note: natural substrates
   ids: MetaCyc RXN-17440
12. 12-Ethyl-8-propyl-3-vinylbacteriochlorophyllide d + H2O <=> 12-Ethyl-8-propylbacteriochlorophyllide d
   enzyme: 3-vinyl bacteriochlorophyllide d 31-hydratase (EC 4.2.1.169)
   note: natural substrates
   ids: MetaCyc RXN-17434
13. 12-Ethyl-8-isobutyl-3-vinylbacteriochlorophyllide d + H2O <=> 12-Ethyl-8-isobutylbacteriochlorophyllide d
   enzyme: 3-vinyl bacteriochlorophyllide d 31-hydratase (EC 4.2.1.169)
   note: natural substrates
   ids: MetaCyc RXN-17433
14. chlorophyllide a + H2O = 8-ethyl-12-methyl-3-vinyl-bacteriochlorophyllide d + methanol + CO2
   enzyme: chlorophyllide a hydrolase (EC 3.1.1.100)
   note: natural substrates
   ids: KEGG R09061; MetaCyc RXN-17429; BRENDA BR51768
Gene names in square brackets are Swiss-Prot proteins with that EC number.